Zi2007_TGFbeta_signaling (BioModels BIOMD0000000163)

Organism: cellular organisms
Publication: PMID 17895977
Annotated as: GO:0017015, KEGG hsa04350

The model reproduces the time profiles of Total Smad2 in the nucleus as well as the cytoplasm as depicted in 2D and also the other time profiles as depicted in Fig 2. Two parameters that are not present in the paper are introduced here for illustration purposes and they are Total Smad2n and Total Smad2c. The term kr_EE*LRC_EE has not been included in the ODE's for T1R_surf, T2R_surf and TGFbeta in the paper but is included in this model. MathSBML was used to reproduce the simulation result.

Compartments: Medium (size 1) GO:0005576; Nucleus (size 0.00035) GO:0005634; Cytoplasm (size 0.00105) GO:0005737

Species
- Smad2c: in Cytoplasm; initial 492.61; UniProt Q15796 SMAD2
- Smad2n: in Nucleus; initial 236.45; UniProt Q15796 SMAD2
- Smad4c: in Cytoplasm; initial 1149.4; UniProt Q13485 SMAD4
- Smad4n: in Nucleus; initial 551.72; UniProt Q13485 SMAD4
- T1R_Surf: in Cytoplasm; initial 0.237; UniProt Q8NER5 ACVR1C
- T1R_Cave: in Cytoplasm; initial 2.092; UniProt Q8NER5 ACVR1C
- T1R_EE: in Cytoplasm; initial 2.06; UniProt Q8NER5 ACVR1C
- T2R_Surf: in Cytoplasm; initial 0.202; UniProt P37173 TGFBR2
- T2R_Cave: in Cytoplasm; initial 1.778; UniProt P37173 TGFBR2
- T2R_EE: in Cytoplasm; initial 1.148; UniProt P37173 TGFBR2
- LRC_Surf: in Cytoplasm; initial 0; UniProt P37173 TGFBR2; UniProt Q8NER5 ACVR1C; UniProt P01137 TGFB1
- LRC_Cave: in Cytoplasm; initial 0; UniProt P37173 TGFBR2; UniProt Q8NER5 ACVR1C; UniProt P01137 TGFB1
- LRC_EE: in Cytoplasm; initial 0; UniProt P37173 TGFBR2; UniProt Q8NER5 ACVR1C; UniProt P01137 TGFB1
- Smads_Complex_c: in Cytoplasm; initial 0; UniProt Q13485 SMAD4; UniProt Q15796 SMAD2
- Smads_Complex_n: in Nucleus; initial 0; UniProt Q13485 SMAD4; UniProt Q15796 SMAD2
- TGF_beta: in Medium; initial 0.08; UniProt P01137 TGFB1

Reactions
1. R1_Smad2_import: Smad2c => Smad2n
   rate = V_cyt * Kimp_Smad2c * Smad2c
   GO:0007184
2. R2_Smad2_export: Smad2n => Smad2c
   rate = V_nuc * Kexp_Smad2n * Smad2n
   GO:0006886
3. R3_Smad4_import: Smad4c => Smad4n
   rate = V_cyt * Kimp_Smad4c * Smad4c
   GO:0007184
4. R4_Smad4_export: Smad4n => Smad4c
   rate = V_nuc * Kexp_Smad4n * Smad4n
   GO:0006886
5. R5_T1R_production: (nothing) => T1R_Surf
   rate = V_cyt * v_T1R
   GO:0032905
6. R6_T1R_Cave_formation: T1R_Surf => T1R_Cave
   rate = V_cyt * ki_Cave * T1R_Surf
   GO:0002090
7. R7_T1R_Cave_recycling: T1R_Cave => T1R_Surf
   rate = V_cyt * kr_Cave * T1R_Cave
   GO:0002090
8. R8_T1R_EE_formation: T1R_Surf => T1R_EE
   rate = V_cyt * ki_EE * T1R_Surf
   GO:0002090
9. R9_T1R_EE_recycling: T1R_EE => T1R_Surf
   rate = V_cyt * kr_EE * T1R_EE
   GO:0002090
10. R10_T1R_EE_degradation: T1R_EE => (nothing)
   rate = V_cyt * Kdeg_T1R_EE * T1R_EE
   GO:0031623
11. R11_T2R_production: (nothing) => T2R_Surf
   rate = V_cyt * v_T2R
   GO:0032906
12. R12_T2R_Cave_formation: T2R_Surf => T2R_Cave
   rate = V_cyt * ki_Cave * T2R_Surf
   GO:0002090
13. R13_T2R_Cave_recycling: T2R_Cave => T2R_Surf
   rate = V_cyt * kr_Cave * T2R_Cave
   GO:0002090
14. R14_T2R_EE_formation: T2R_Surf => T2R_EE
   rate = V_cyt * ki_EE * T2R_Surf
   GO:0031623
15. R15_T2R_EE_recycling: T2R_EE => T2R_Surf + TGF_beta
   rate = V_cyt * kr_EE * T2R_EE
   GO:0002090
16. R16_T2R_EE_degradation: T2R_EE => (nothing)
   rate = V_cyt * Kdeg_T2R_EE * T2R_EE
   GO:0031623
17. R17_LRC_formation: TGF_beta + T2R_Surf + T1R_Surf => LRC_Surf
   rate = V_cyt * k_LRC * TGF_beta * T2R_Surf * T1R_Surf
   GO:0005160
18. R18_LRC_Cave_formation: LRC_Surf => LRC_Cave
   rate = V_cyt * ki_Cave * LRC_Surf
   GO:0017015
19. R19_LRC_Cave_recycling: LRC_Cave => T1R_Surf + TGF_beta + T2R_Surf
   rate = V_cyt * kr_Cave * LRC_Cave
   GO:0017015
20. R20_LRC_EE_formation: LRC_Surf => LRC_EE
   rate = V_cyt * ki_EE * LRC_Surf
   GO:0017015
21. R21_LRC_EE_recycling: LRC_EE => T1R_Surf + T2R_Surf + TGF_beta
   rate = V_cyt * kr_EE * LRC_EE
   GO:0017015
22. R22_LRC_EE_degradation: LRC_EE => (nothing)
   rate = V_cyt * Kcd * LRC_EE
   GO:0017015
23. R23_Smads_Complex_formation: Smad2c + Smad4c => Smads_Complex_c
   modifier: LRC_EE (raises the rate)
   rate = V_cyt * k_Smads_Complex_c * Smad2c * Smad4c * LRC_EE
   GO:0007184
24. R24_Smads_Complex_import: Smads_Complex_c => Smads_Complex_n
   rate = V_cyt * Kimp_Smads_Complex_c * Smads_Complex_c
   GO:0007184
25. R25_Smads_Complex_Dissociation: Smads_Complex_n => Smad4n + Smad2n
   rate = V_nuc * Kdiss_Smads_Complex_n * Smads_Complex_n
26. R26_LRC_Cave_degradation: LRC_Cave => (nothing)
   modifier: Smads_Complex_n (raises the rate)
   rate = V_cyt * Klid * LRC_Cave * Smads_Complex_n
   GO:0030163

Rules and equations
- Total_Smad2n = Smad2n + Smads_Complex_n
- Total_Smad2c = Smad2c + Smads_Complex_c

Parameters
v_T1R = 0.0103; v_T2R = 0.02869; ki_EE = 0.33; kr_EE = 0.033; ki_Cave = 0.33; kr_Cave = 0.03742; Kcd = 0.005; k_LRC = 2197; Klid = 0.02609; Kdeg_T1R_EE = 0.005; Kdeg_T2R_EE = 0.025; Kimp_Smad2c = 0.16
Kexp_Smad2n = 1; Kimp_Smad4c = 0.08; Kexp_Smad4n = 0.5; k_Smads_Complex_c = 6.85e-05; Kimp_Smads_Complex_c = 0.16; Kdiss_Smads_Complex_n = 0.1174